# TICAM1
Organism: Homo sapiens
Identifier: Q8IUC6
Protein name: TIR domain-containing adapter molecule 1

Regulation collected from pathway and interaction resources:
TRAF6 (TNF receptor-associated factor 6) activates TICAM1 [BioGRID, HINT, HPRD, InnateDB, Lit-BM-17, Macrophage, SIGNOR; PMID 15474016, 14530355, 14982987, 19795416, 20047764, 24812060, 14739303, 16281057, 25736436, 14751757, 15932500]
TBK1 (Serine/threonine-protein kinase TBK1) acts on TICAM1 [HINT, HPRD, InnateDB, IntAct, Macrophage, PhosphoPoint, PhosphoSite; PMID 14530355, 15841462, 19416887, 21903422, 14739303, 16281057, 19656901, 20200155, 20418377]
RIPK1 (Receptor-interacting serine/threonine-protein kinase 1) acts on TICAM1 [HPRD, InnateDB, Macrophage, PhosphoPoint; PMID 15064760, 15814722, 16281057, 17982077, 18450748, 19734906, 20200155, 14739303]
TLR3 (Toll-like receptor 3) activates TICAM1 [Cui2007, HINT, HPRD, InnateDB, KEGG, KEGG-MEDICUS, Macrophage, REACH, SPIKE, Wang; PMID 12539043, 14982987, 12471095, 14519765, 14751757, 15932500, 31818880, 16410796]
TICAM2 (TIR domain-containing adapter molecule 2) activates TICAM1 [HINT, HPRD, InnateDB, KEGG, KEGG-MEDICUS, SIGNOR, SPIKE, Wang; PMID 12721283, 14519765, 24255114, 16410796, 17145710]
TRAF2 (TNF receptor-associated factor 2) activates TICAM1 [HINT, InnateDB, Lit-BM-17, SIGNOR; PMID 19795416, 20047764, 20418377, 14982987]
IKBKE (Inhibitor of nuclear factor kappa-B kinase subunit epsilon) acts on TICAM1 [HPRD, InnateDB, PhosphoPoint; PMID 12692549, 14739303, 16281057]
TLR4 (Toll-like receptor 4) activates TICAM1 [Cui2007, InnateDB, KEGG, SIGNOR, Wang; PMID 14519765, 19656901, 22664090]
TRAF1 (TNF receptor-associated factor 1) inhibits TICAM1 [HINT, HPRD, InnateDB, Lit-BM-17, Wang; PMID 16323247, 19795416, 14982987]
SARM1 (NAD(+) hydrolase SARM1) inhibits (majority of sources) or activates TICAM1 [InnateDB, SIGNOR, Wang; PMID 16964262, 17667936]
TLR2 (Toll-like receptor 2) activates TICAM1 [HPRD, InnateDB, SIGNOR; PMID 12471095, 22664090]
DDX21 (Nucleolar RNA helicase 2) activates TICAM1 [SIGNOR; PMID 21703541]
PIAS4 (E3 SUMO-protein ligase PIAS4) inhibits TICAM1 [HPRD, InnateDB, SPIKE, Wang; PMID 15251447]
PIK3CA (Phosphatidylinositol 4,5-bisphosphate 3-kinase catalytic subunit alpha isoform) activates TICAM1 [HPRD, InnateDB, Wang; PMID 15940673]
RIPK3 (Receptor-interacting serine/threonine-protein kinase 3) acts on TICAM1 [HPRD, Macrophage, PhosphoPoint; PMID 15064760]
RNF216 (E3 ubiquitin-protein ligase RNF216) inhibits TICAM1 [SIGNOR; PMID 16968706]
TLR9 (Toll-like receptor 9) activates TICAM1 [SIGNOR; PMID 22664090]
TNFAIP3 (Tumor necrosis factor alpha-induced protein 3) inhibits TICAM1 [HPRD, InnateDB, SPIKE, Wang; PMID 15474016]
TRAM1 (Translocating chain-associated membrane protein 1) activates TICAM1 [HPRD, KEGG; PMID 12721283]
Signalling regulators without a cited paper, each activates TICAM1: STAT3 [Cui2007, Wang]
TRAF6 (TNF receptor-associated factor 6) regulates transcription of TICAM1 [TRRUST; PMID 14530355, 20047764]
AR (Androgen receptor) regulates transcription of TICAM1 [HTRIdb; PMID 20610535]
SP1 (Transcription factor Sp1) represses transcription of TICAM1 [TRRUST, DoRothEA confidence D; PMID 14960149]
hsa-miR-221 targets the mRNA of TICAM1 [miRTarBase; PMID 21236259]
Phosphorylation at Ser210 by TBK1 [PhosphoSite]
Binding partners, no direction known: AZI2 [HPRD, InnateDB; PMID 15611223, 17982077]; IRF7 [HPRD, InnateDB; PMID 14739303]; MAVS [HPRD, InnateDB; PMID 16153868]; TICAM1 [HINT, InnateDB; PMID 24311583, 18450748, 20200155, 20418377, 24255114]; TRAF4 [HPRD, InnateDB; PMID 16052631]

Intercellular roles and location: intracellular
SIGNOR pathways: COVID-19 Causal Network; EBV infection; Inflammosome Activation; Innate Immune Response; Macrophage polarization; SARS-CoV INFLAMMATORY RESPONSE; SARS-CoV INNATE RESPONSE TO dsRNA; Toll like receptors